Organism: Homo sapiens
EC: 1.14.14.1
Location: Peripheral membrane protein; Peripheral membrane protein; Endoplasmic reticulum membrane; Microsome membrane
General function: Involved in monooxygenase activity
Specific function: Exhibits low testosterone 6-beta-hydroxylase activity.
Domains: p450 (PF00067)

Reactions
RH+reduced flavoprotein + Oxygen = ROH+oxidized flavoprotein + Water (experimental data)

Pathways
Chemical carcinogenesis - DNA adducts (map05204); Drug metabolism - cytochrome P450 (map00982); Drug metabolism - other enzymes (map00983); Linoleic acid metabolism (map00591); Metabolism of xenobiotics by cytochrome P450 (map00980); Retinol Metabolism (SMP00074); Retinol metabolism (map00830); Steroid hormone biosynthesis (map00140); Vitamin A Deficiency (SMP00336)

Associated metabolites
Heme; Cetirizine; Testosterone (PMID 19934256); Ethosuximide (PMID 19934256); Phenelzine (PMID 19934256); Oxazepam (PMID 19934256); Zalcitabine (PMID 19934256); Rifampin (PMID 19934256); Praziquantel (PMID 19934256); Rifapentine (PMID 19934256); Dexamethasone (PMID 19934256); Troleandomycin (PMID 11095572); Androstenedione; Formic acid; Estrone; Estradiol; NADP; NADPH; Linoleic acid; Arachidonic acid; Parathion; Oxygen; Formaldehyde; Caffeine; all-trans-Retinoic acid; Paraxanthine; Valproic acid; Water; 5,6-Epoxy-8,11,14-eicosatrienoic acid; 8,9-Epoxyeicosatrienoic acid; Testosterone sulfate; Hydrogen sulfide; 19-Hydroxyandrost-4-ene-3,17-dione; 7a-Hydroxytestosterone; 19-Oxotestosterone; 6-Hydroxymelatonin; 15(S)-HPETE; 14,15-Epoxy-5,8,11-eicosatrienoic acid; 11,12-Epoxyeicosatrienoic acid; 16(R)-HETE; 11,12,15-THETA; 11H-14,15-EETA; 11,14,15-THETA; 9,10-Epoxyoctadecenoic acid; 12,13-EpOME; Codeine; Citalopram; 15H-11,12-EETA; 19-Oxoandrost-4-ene-3,17-dione; 19-Hydroxytestosterone; 19(S)-HETE

Gene Ontology
Biological process: xenobiotic metabolic process; small molecule metabolic process
Cellular component: endoplasmic reticulum membrane
Function: transition metal ion binding; ion binding; catalytic activity; binding; metal ion binding; cation binding; oxidoreductase activity; electron carrier activity; iron ion binding; monooxygenase activity; heme binding; oxidoreductase activity, acting on paired donors, with incorporation or reduction of molecular oxygen, reduced flavin or flavoprotein as one donor, and incorporation of one atom of oxygen
Molecular function: aromatase activity; heme binding; monooxygenase activity; iron ion binding; electron carrier activity
Process: oxidation reduction; metabolic process

References
PMID 12853948, PMID 14759258, PMID 11266076, PMID 11160876, PMID 11243885, PMID 14695544, PMID 11726664, PMID 11181995

Protein: Cytochrome P450 3A43 (gene CYP3A43, UniProt Q9HB55, HMDBP01546, locus 7q21.1); also called SubName: Putative uncharacterized protein CYP3A43